Pathway figure: TSAb generation triggered by cell damage-derived self-genomic DNA
Paper: Excessive Cytosolic DNA Fragments as a Potential Trigger of Graves’ Disease: An Encrypted Message Sent by Animal Models. Yuqian Luo, et al. Front Endocrinol (Lausanne). 2016;7:144. PMC5107990, F2

Caption: A model for TSAb generation triggered by cell damage-derived self-genomic DNA. Self-genomic DNA released from damaged thyrocytes (left) enters neighboring cells (middle) and induces aberrant expression of MHC class II as well as costimulatory molecules needed for the MHC class II antigen presentation pathway in thyrocytes. At the same time, cytosolic DNA stimulates thyrocytes to produce various proinflammatory cytokines and chemokines that can recruit and activate helper T cells. CD4+ T cells that bind to MHC class II-antigen molecule cause B cell activation. The activated B cells then differentiate into plasma cells that may produce functional TRAbs to stimulate TSHR on the thyrocytes (right).
